Regulon: PhrR regulon
Species: Vibrio harveyi ATCC BAA-1116
Database: RegPrecise 3
Biological process: Light-dependent DNA repair
Effector: Heat shock; Adenosylcobalamin
Regulator family: MerR
Regulator locus tag: VIBHAR_05121
Regulog: PhrR - Vibrionales
Regulator type: Transcription factor
Regulation mode: repressor
Size: 12 genes in 2 operons
Method: comparative genomics reconstruction; positions are relative to the first gene's start codon

Regulated operons:
- COG3272-phrR-phr-ykuD. Sites: TGTACATTTTATTTTCTTGTACA at -81 (score 6); TATACAACAAAACATTTTGTATA at -35 (score 6.1). Genes: COG3272 (VIBHAR_05120): COG1683: Uncharacterized conserved protein / COG3272: Hypothetical protein YbgA; phrR (VIBHAR_05121): Transcriptional regulator, MerR family, associated with photolyase; phr (VIBHAR_05122): Deoxyribodipyrimidine photolyase (EC 4.1.99.3); ykuD (VIBHAR_05123): L,D-transpeptidase catalytic domain.
- PF07366-PF00106-PF01593-PF07103-PF02353-PF11086-FIG026291-FIG002577. Site: TGTACATATAATATTTTTGTACA at -51 (score 6.5). Genes: PF07366 (VIBHAR_01814): Protein of unknown function DUF1486; PF00106 (VIBHAR_01815): Oxidoreductase, short-chain dehydrogenase/reductase family (EC 1.1.1.-); PF01593 (VIBHAR_01816): Flavin containing amine oxidoreductase; PF07103 (VIBHAR_01817): Protein of unknown function DUF1365; PF02353 (VIBHAR_01818): S-adenosyl-L-methionine dependent methyltransferase, similar to cyclopropane-fatty-acyl-phospholipid synthase; PF11086 (VIBHAR_01819): Protein of unknown function DUF2878; FIG026291 (VIBHAR_01820): FIG026291: Hypothetical periplasmic protein; FIG002577 (VIBHAR_01821): FIG002577: Putative lipoprotein precursor.
